Zrf1 controls the temporal expression of the genes related to cardiomyogenesis
Zrf1 controls mesoderm lineage genes and cardiomyocyte differentiation. Aysegül Kaymak, et al. Cell Cycle. 2016;15(23):3306-3317. PMC5176143, F3

Zrf1 controls the temporal expression of the genes related to cardiomyogenesis. (A) Schematic illustration of cardiomyogenesis. Cardiomyogenesis begins with mesoderm induction which is triggered by Nodal signaling in the proximal epiblast. Nodal signaling maintains BMP4 expression in the extraembryonic ectoderm. BMP4 acts by inducing Wnt3 expression in the proximal epiblast. Nodal and Wnt signaling are restricted to the posterior epiblast by specific antagonists (Lefty1 and Cer1; Dkk1, respectively). Wnt induces the expression of mesoendodermal markers Brachyury and Eomes. Then Brachyury and Eomes together induce the expression of Mesp1. Downstream of Mesp1, a complex network of transcription factors, which belong to first and second heart fields, tightly control the proper development of cardiac tissues. (B) Real-time qPCR of signaling pathway, mesoendoderm, Mesp1, first and second heart field related genes at days 0, 4 and 6 of EB differentiation. Expression was normalized to the housekeeping gene S18. Data represent the average of 5 experiments, +/− SEM *p < 0.5, **p < 0.01, ***p < 0.001 as calculated by 2-tailed unpaired t test.

Text mining of the figure suggests these Homo sapiens genes: CER1, NODAL, BMP4, LEFTY1, DKK1, EOMES, MESP1, TBX5, GATA4, MYOCD, ISL1, HAND1, HAND2, WNT3A
Text mining of the figure suggests these Mus musculus genes: Cer1, Nodal, Bmp4, Lefty1, Dkk1, Eomes, Mesp1, Tbx5, Gata4, Myocd, Isl1, Hand1, Hand2, Wnt3a
